# orotidine-5'-phosphate:diphosphate phospho-alpha-D-ribosyl-transferase
KEGG reaction R01870

Equation:
Orotidine 5'-phosphate + Diphosphate <=> Orotate + 5-Phospho-alpha-D-ribose 1-diphosphate

Compounds:
Diphosphate (C00013, H4P2O7)
5-Phospho-alpha-D-ribose 1-diphosphate (C00119, C5H13O14P3)
Orotate (C00295, C5H4N2O4)
Orotidine 5'-phosphate (C01103, C10H13N2O11P)

Substrate-product pairs:
Orotate / Orotidine 5'-phosphate (RC00611)

Pathways:
Pyrimidine metabolism (map00240)
Metabolic pathways (map01100)
Biosynthesis of cofactors (map01240)

Modules:
De novo pyrimidine biosynthesis, glutamine (+ PRPP) => UMP (M00051)

Enzymes:
orotate phosphoribosyltransferase (EC 2.4.2.10)

Orthologs:
orotate phosphoribosyltransferase (pyrE, K00762): budding yeast URA5, URA10; E. coli pyrE
uridine monophosphate synthetase (UMPS, K13421): human UMPS; Arabidopsis AT3G54470

Cross-references:
RHEA: 10383
